# The Acetobacter aceti Acetate Exporter (AAAE) Family (TC 9.C.9)

Transporter Classification Database family. Class 9: Incompletely Characterized Transport Systems; subclass 9.C: Functionally characterized transporters lacking identified sequences.

Acetate is an end product of ethanol, sugar and sugar alcohol metabolism in Acetobacter aceti. It is pumped out of the cells by a pmf-dependent mechanism. Right side out vesicles pump acetate out while inverted vesicles pump it in (Matsushita et al., 2005). Export occurs best at low pH. It is not known if acetate or acetic acid is the transported substrate, but uncouplers block active transport.

The generalized transport reaction is probably:

acetate (in) + nH+ (in) → acetate (out) + nH+ (out), or

acetic acid (in) + nH+ (in) → acetic acid (out) + nH+ (out)